Organism: Bacillus anthracis (strain CDC 684 / NRRL 3495)

Sub-pathway: 5-amino-1-(5-phospho-D-ribosyl)imidazole from N(2)-formyl-N(1)-(5-phospho-D-ribosyl)glycinamide
Step 1 of 2: Phosphoribosylformylglycinamidine synthase subunit PurL, gene purL (BAMEG_0352), UniProt C3L532, EC 6.3.5.3
  N(2)-formyl-N(1)-(5-phospho-beta-D-ribosyl)glycinamide + L-glutamine + ATP + H2O = 2-formamido-N(1)-(5-O-phospho-beta-D-ribosyl)acetamidine + L-glutamate + ADP + phosphate + H(+) [RHEA:17129]
  Location: Cytoplasm
  Evidence for the pathway: by sequence model
Step 1 of 2: Phosphoribosylformylglycinamidine synthase subunit PurQ, gene purQ (BAMEG_0351), UniProt C3L531, EC 6.3.5.3, 3.5.1.2
  N(2)-formyl-N(1)-(5-phospho-beta-D-ribosyl)glycinamide + L-glutamine + ATP + H2O = 2-formamido-N(1)-(5-O-phospho-beta-D-ribosyl)acetamidine + L-glutamate + ADP + phosphate + H(+) [RHEA:17129]
  L-glutamine + H2O = L-glutamate + NH4(+) [RHEA:15889]
  Location: Cytoplasm
  Evidence for the pathway: by sequence model
Step 2 of 2: Phosphoribosylformylglycinamidine cyclo-ligase, gene purM (BAMEG_0354), UniProt C3L534, EC 6.3.3.1
  2-formamido-N(1)-(5-O-phospho-beta-D-ribosyl)acetamidine + ATP = 5-amino-1-(5-phospho-beta-D-ribosyl)imidazole + ADP + phosphate + H(+) [RHEA:23032]
  Location: Cytoplasm
  Evidence for the pathway: by sequence model

Sub-pathway: 5-amino-1-(5-phospho-D-ribosyl)imidazole-4-carboxamide from 5-amino-1-(5-phospho-D-ribosyl)imidazole-4-carboxylate
Step 1 of 2: Phosphoribosylaminoimidazole-succinocarboxamide synthase, gene purC (BAMEG_0349), UniProt C3L529, EC 6.3.2.6
  5-amino-1-(5-phospho-D-ribosyl)imidazole-4-carboxylate + L-aspartate + ATP = (2S)-2-[5-amino-1-(5-phospho-beta-D-ribosyl)imidazole-4-carboxamido]succinate + ADP + phosphate + 2 H(+) [RHEA:22628]
  Evidence for the pathway: by sequence model

Sub-pathway: 5-formamido-1-(5-phospho-D-ribosyl)imidazole-4-carboxamide from 5-amino-1-(5-phospho-D-ribosyl)imidazole-4-carboxamide (10-formyl THF route)
Step 1 of 1: Bifunctional purine biosynthesis protein PurH, gene purH (BAMEG_0356), UniProt C3L536, EC 2.1.2.3, 3.5.4.10
  (6R)-10-formyltetrahydrofolate + 5-amino-1-(5-phospho-beta-D-ribosyl)imidazole-4-carboxamide = 5-formamido-1-(5-phospho-D-ribosyl)imidazole-4-carboxamide + (6S)-5,6,7,8-tetrahydrofolate [RHEA:22192]
  IMP + H2O = 5-formamido-1-(5-phospho-D-ribosyl)imidazole-4-carboxamide [RHEA:18445]
  Evidence for the pathway: by sequence model

Sub-pathway: IMP from 5-formamido-1-(5-phospho-D-ribosyl)imidazole-4-carboxamide
Step 1 of 1: Bifunctional purine biosynthesis protein PurH, gene purH (BAMEG_0356), UniProt C3L536, EC 2.1.2.3, 3.5.4.10
  (6R)-10-formyltetrahydrofolate + 5-amino-1-(5-phospho-beta-D-ribosyl)imidazole-4-carboxamide = 5-formamido-1-(5-phospho-D-ribosyl)imidazole-4-carboxamide + (6S)-5,6,7,8-tetrahydrofolate [RHEA:22192]
  IMP + H2O = 5-formamido-1-(5-phospho-D-ribosyl)imidazole-4-carboxamide [RHEA:18445]
  Evidence for the pathway: by sequence model

Pathway: IMP biosynthesis via de novo pathway (purine metabolism) in Bacillus anthracis (strain CDC 684 / NRRL 3495).
